Reaction: PMF (MNXM01) [side 1] + deoxycholate (MNXM738432) [side 2] = PMF (MNXM01) [side 2] + deoxycholate (MNXM738432) [side 1]
Mass and charge balanced. Transport between compartments.
Compounds:
- PMF (MNXM01; mnx:PMF), H, charge 1, SMILES [H+]
- deoxycholate (MNXM738432; chebi:23614), C24H39O4, charge -1, SMILES C[C@H](CCC(=O)[O-])[C@H]1CC[C@H]2[C@@H]3CC[C@@H]4C[C@H](O)CC[C@]4(C)[C@H]3C[C@H](O)[C@]12C

The same reaction in each source database:
- MetaCyc: deoxycholate [inside] + H+ [outside] <=> deoxycholate [outside] + H+ [inside]

Names: deoxycholate:proton antiport

Source identifiers: MetaCyc TRANS-RXN0-589
MetaNetX MNXR200721
